MNXR194735: reaction in the MetaNetX namespace

Reaction: ouabain (MNXM1364256) [side 1] = ouabain (MNXM1364256) [side 2]
Mass and charge balanced. Transport between compartments.

The same reaction in each source database:
- SABIO-RK 15267: Ouabain [inside] <=> Ouabain [outside]
